Type: stimulus
Organism: Homo sapiens

Targets:
- [this stimulus] up-regulates POLR3A. PMID 19631370

Regulator: Cytosolic DNA
Identifier: SIGNOR-ST30